EC 2.7.7.49: RNA-directed DNA polymerase (BRENDA) (part 9 of 10)
Reaction: a 2'-deoxyribonucleoside 5'-triphosphate + DNAn = diphosphate + DNAn+1

Protein in Simian foamy virus: gene pol [Hartl 2010]
Natural substrates and products in Simian foamy virus: deoxynucleoside triphosphate + DNAn -> diphosphate + DNAn+1 [Hartl 2010]
Substrates and products in Simian foamy virus: deoxynucleoside triphosphate + DNAn -> diphosphate + DNAn+1 (heteropolymeric single stranded M13 substrate) [Hartl 2010]; dTTP + DNAn -> diphosphate + DNAn+1 (homopolymeric substrate poly(rA)/oligo(dT)) [Hartl 2010]; the N-terminal protease domain of the reverse transcriptase also shows polymerase activity [Hartl 2010]
Inhibitors (-) in Simian foamy virus: azidothymidine (inhibits FV replication) [Hartl 2010]
KM in Simian foamy virus: 0.045 mM for dTTP (determined for TTP on the homopolymeric substrate poly(rA)/oligo(dT), pH and temperature not specified in the publication, recombinant His-tagged protease domain) [Hartl 2010]; 0.046 mM for deoxynucleoside triphosphate (determined for dNTPs on a heteropolymeric single stranded M13 substrate, pH and temperature not specified in the publication, recombinant His-tagged protease domain) [Hartl 2010]
kcat in Simian foamy virus: 3 s-1 for deoxynucleoside triphosphate (determined for dNTPs on a heteropolymeric single stranded M13 substrate, pH and temperature not specified in the publication, recombinant His-tagged protease domain) [Hartl 2010]; 7.1 s-1 for dTTP (determined for TTP on the homopolymeric substrate poly(rA)/oligo(dT), pH and temperature not specified in the publication, recombinant His-tagged protease domain) [Hartl 2010]
Subunits in Simian foamy virus: dimer (hydrophobic interactions might promote dimerization) [Hartl 2010]; the FV reverse transcriptase harbors a protease, polymerase and RNase H domain [Hartl 2010]
Cloning in Simian foamy virus: expression of His-tagged protease domain in Escherichia coli strain BL21 (DE3) pREP4:GroESL [Hartl 2010]
Purification in Simian foamy virus: recombinant His-tagged protease domain from Escherichia coli strain BL21 (DE3) pREP4:GroESL by nickel affinity and hydrophobic interaction chromatography [Hartl 2010]
Names used in Simian foamy virus: FV Pol [Hartl 2010]; FV reverse transcriptase [Hartl 2010]; SFV RT [Hartl 2010]; simian foamy virus reverse transcriptase [Hartl 2010]

Protein in Human immunodeficiency virus 2: studied in [Bochner 2008, Al-Jabri 2008, Lenzi 2015]
Substrates and products in Human immunodeficiency virus 2: deoxynucleoside triphosphate + DNAn -> diphosphate + DNAn+1 [Bochner 2008, Al-Jabri 2008]
KM in Human immunodeficiency virus 2: presteady-state kinetic analysis of reverse transcriptases from lentiviruses coding and noncoding for encoded accessory protein Vpx. At all three sites of the template tested, the two reverse transcriptases of the Vpx noncoding viruses (HIV-1) display higher kpol values than the reverse transcriptases of the Vpx coding HIV-2 and African green monkey SIV, whereas there is no significant difference in the Kd values of these two groups of reverse transcriptases. When employing viral RNA templates that induce reverse transcriptases pausing by their secondary structures, the HIV-1 reverse transcriptases show more efficient DNA synthesis through pause sites than the HIV-2/SIV reverse transcriptases [Lenzi 2015]
Variants in Human immunodeficiency virus 2: Q294A (the mutation has no significant effect on the noticeable level of the DNA polymerase activity of the enzyme (12% increase of activity compared to the wild type enzyme)) [Bochner 2008]; Q294C (the mutation has no significant effect on the noticeable level of the DNA polymerase activity of the enzyme (34% increase of activity compared to the wild type enzyme)) [Bochner 2008]; Q294E (the mutation has no significant effect on the noticeable level of the DNA polymerase activity of the enzyme (11% increase of activity compared to the wild type enzyme)) [Bochner 2008]; Q294H (the mutation has no significant effect on the noticeable level of the DNA polymerase activity of the enzyme (16% increase of activity compared to the wild type enzyme)) [Bochner 2008]; Q294M (the mutation has no significant effect on the noticeable level of the DNA polymerase activity of the enzyme (4% increase of activity compared to the wild type enzyme)) [Bochner 2008]; Q294N (the mutation has no significant effect on the noticeable level of the DNA polymerase activity of the enzyme (36% increase of activity compared to the wild type enzyme)) [Bochner 2008]; Q294P (the mutation has no significant effect on the noticeable level of the DNA polymerase activity of the enzyme (13% increase of activity compared to the wild type enzyme)) [Bochner 2008]; Q294R (the mutation has no significant effect on the noticeable level of the DNA polymerase activity of the enzyme (35% increase of activity compared to the wild type enzyme)) [Bochner 2008]; Q294S (the mutation has no significant effect on the noticeable level of the DNA polymerase activity of the enzyme (19% increase of activity compared to the wild type enzyme)) [Bochner 2008]; Q294W (the mutation has no significant effect on the noticeable level of the DNA polymerase activity of the enzyme (13% increase of activity compared to the wild type enzyme)) [Bochner 2008]; Q294Y (the mutation has no significant effect on the noticeable level of the DNA polymerase activity of the enzyme (3% increase of activity compared to the wild type enzyme)) [Bochner 2008]
Names used in Human immunodeficiency virus 2: DNA polymerase [Bochner 2008]; reverse transcriptase (reverse transcriptases of retroviruses have two enzymatic activities, a DNA polymerase (that copies both RNA and DNA templates) and the ribonuclease H activity that hydrolyzes the RNA in DNA-RNA hybrids, the ribonuclease H level of HIV-2 RT is lower than that of HIV-1 reverse transcriptase, while the DNA polymerase of both reverse transcriptases is similar) [Bochner 2008]; reverse transcriptase [Al-Jabri 2008]

Protein in Saccharomyces cerevisiae: Ty1 element [Wilhelm 2005]; mutant version of reverse trancriptase from retrotransposon Ty1, in which one of the three active site aspartates is changed to asparagine, D211N [Pandey 2004]; long terminal repeat-containing retrotransposon Ty3 [Bibillo 2005]; studied in [Gipson 2007, Auriche 2008]
Natural substrates and products in Saccharomyces cerevisiae: deoxynucleoside triphosphate + DNAn -> diphosphate + DNAn+1 (the enzyme plays a central role in transposition of retroelements) [Wilhelm 2005]; elongates telomeres to tolerate mutations in the telomeric template [Auriche 2008]
Substrates and products in Saccharomyces cerevisiae: deoxynucleoside triphosphate + DNAn -> diphosphate + DNAn+1 (telomerase is the cellular RNA-dependent DNA polymerase that uses an integral RNA template to synthesize telomeric DNA repeats at the ends of linear chromosomes. Dimerization as a functionally conserved feature of the RNA templates utilized by reverse transcriptases) [Gipson 2007]; deoxynucleoside triphosphate + DNAn -> diphosphate + DNAn+1 [Auriche 2008]
Variants in Saccharomyces cerevisiae: D211N (still capable of in vitro polymerization, although it is blocked for in vivo transposition. D211N mutation has minimal effect on nucleotide binding but reduces the kpol by about 230fold. The mutation reduces binding affinity for both Mn2+ and Mg2+) [Pandey 2004]; F292A (slight diminuation in DNA-dependent DNA synthesis (under conditions allowing multiple rounds of synthesis). Significant reduction in polymerase activity in presence of heparin) [Bibillo 2005]; F292Y (severly impaired Rnase H activity) [Bibillo 2005]; G294A (mutation results in enhanced pausing at multiple positions of the DNA template in DNA-dependent DNA synthesis (under conditions allowing multiple rounds of synthesis). Significant reduction in polymerase activity in presence of heparin) [Bibillo 2005]; Y298A (slight diminuation in DNA-dependent DNA synthesis (under conditions allowing multiple rounds of synthesis). Significant reduction in polymerase activity in presence of heparin) [Bibillo 2005]; Y298W (significant reduction in polymerase activity in presence of heparin) [Bibillo 2005]
Names used in Saccharomyces cerevisiae: telomerase [Gipson 2007, Auriche 2008]; reverse transcriptase [Auriche 2008]

Protein in Geobacillus stearothermophilus: encoded by group II intron-type open reading frame [Vellore 2004]; polA (E1C9K5) (cf. EC 2.7.7.7; synthetic construct) [Jackson 2019]
Natural substrates and products in Geobacillus stearothermophilus: a 2'-deoxyribonucleoside 5'-triphosphate + DNAn -> diphosphate + DNAn+1 [Jackson 2019]
Substrates and products in Geobacillus stearothermophilus: deoxynucleoside triphosphate + DNAn -> diphosphate + DNAn+1 [Vellore 2004]; a 2'-deoxyribonucleoside 5'-triphosphate + DNAn -> diphosphate + DNAn+1 (the enzyme exhibits an innate ability to reverse transcribe RNA and other synthetic congeners (XNAs) into DNA. Analysis of the active site of the enzyme reveals the importance of structural plasticity as a possible mechanism for XNA-dependent DNA synthesis) [Jackson 2019]
Temperature optimum in Geobacillus stearothermophilus: 65 °C (activity increases from 37°C, reaching its highest activity at 65°C) [Vellore 2004]
Temperature range in Geobacillus stearothermophilus: 37-65 °C (activity increases from 37°C, reaching its highest activity at 65°C, significant decrease in activity at 75°C) [Vellore 2004]
Thermal stability in Geobacillus stearothermophilus: heat stable enzyme [Vellore 2004]
Crystal structure in Geobacillus stearothermophilus: crystal structures of natural Bst DNA polymerase that capture the post-translocated product of DNA synthesis on templates composed entirely of 2'-deoxy-2'-fluoro-beta-D-arabino nucleic acid and alpha-L-threo-furanosyl nucleic acid [Jackson 2019]
Cloning in Geobacillus stearothermophilus: expression in Escherichia coli [Vellore 2004]
Purification in Geobacillus stearothermophilus: partial [Vellore 2004]
Names used in Geobacillus stearothermophilus: Bst DNA polymerase [Jackson 2019]; XNA reverse transcriptase [Jackson 2019]

Protein in prototype foamy virus: gene pol [Hartl 2010]
Natural substrates and products in prototype foamy virus: deoxynucleoside triphosphate + DNAn -> diphosphate + DNAn+1 [Hartl 2010]
Substrates and products in prototype foamy virus: deoxynucleoside triphosphate + DNAn -> diphosphate + DNAn+1 (heteropolymeric single stranded M13 substrate) [Hartl 2010]; dTTP + DNAn -> diphosphate + DNAn+1 (homopolymeric substrate poly(rA)/oligo(dT)) [Hartl 2010]
Inhibitors (-) in prototype foamy virus: azidothymidine (inhibits foamy virus replication) [Hartl 2010]
KM in prototype foamy virus: 0.0401 mM for dTTP (determined for TTP on the homopolymeric substrate poly(rA)/oligo(dT), pH and temperature not specified in the publication, recombinant His-tagged protease domain) [Hartl 2010]; 0.045 mM for deoxynucleoside triphosphate (determined for dNTPs on a heteropolymeric single stranded M13 substrate, pH and temperature not specified in the publication, recombinant His-tagged protease domain) [Hartl 2010]
kcat in prototype foamy virus: 4 s-1 for deoxynucleoside triphosphate (determined for dNTPs on a heteropolymeric single stranded M13 substrate, pH and temperature not specified in the publication, recombinant His-tagged protease domain) [Hartl 2010]; 5.5 s-1 for dTTP (determined for TTP on the homopolymeric substrate poly(rA)/oligo(dT), pH and temperature not specified in the publication, recombinant His-tagged protease domain) [Hartl 2010]
Subunits in prototype foamy virus: dimer (hydrophobic interactions might promote dimerization) [Hartl 2010]
Names used in prototype foamy virus: FV Pol [Hartl 2010]; PFV RT [Hartl 2010]; prototype foamy virus reverse transcriptase [Hartl 2010]

Protein in Tetrahymena thermophila: TERT (O77448) [Akiyama 2013]
Function in Tetrahymena thermophila: physiological function (the CP2 motif is in close proximity to a conserved region known as the template boundary element and acts as a RNA binding determinant. The CP2 motif binds the template boundary element to strictly define which telomerase RNA nucleotides can be reverse transcribed) [Akiyama 2013]
Variants in Tetrahymena thermophila: C232A (mutation in CP2 motif, modest defect in RNA binding) [Akiyama 2013]; F230A (mutation in CP2 motif, no effect on RNA binding) [Akiyama 2013]; H234A (mutation in CP2 motif, modest defect in RNA binding) [Akiyama 2013]; I229A (mutation in CP2 motif, modest defect in RNA binding) [Akiyama 2013]; R226A (mutation in CP2 motif, strong defect in RNA binding) [Akiyama 2013]; R237A (mutation in CP2 motif, strong defect in RNA binding) [Akiyama 2013]; Y231A (mutation in CP2 motif, no effect on RNA binding) [Akiyama 2013]
Subunits in Tetrahymena thermophila: monomer (1 * 40000, SDS-PAGE) [Akiyama 2013]
Molecular weight in Tetrahymena thermophila: 40000 Da (gel filtration) [Akiyama 2013]

Protein in Hamster leukemia virus: HaLV [Verma 1977]; studied in [Verma 1981]
Natural substrates and products in Hamster leukemia virus: deoxynucleoside triphosphate + DNAn -> diphosphate + DNAn+1 [Verma 1977]; deoxynucleoside triphosphate + DNAn -> diphosphate + DNAn+1 (enzyme plays a central role during the life cycle of a retrovirus. Temperature-sensitive mutants with a lesion in the reverse transcriptase are unable to establish infections) [Verma 1981]
Substrates and products in Hamster leukemia virus: deoxynucleoside triphosphate + DNAn -> diphosphate + DNAn+1 (the enzyme exhibits both synthetic and degradative activity, DNA polymerase and RNAse H) [Verma 1981]
Subunits in Hamster leukemia virus: dimer (1 * 53000 + 1 * 68000, SDS-PAGE) [Verma 1977, Verma 1981]
Molecular weight in Hamster leukemia virus: 53000 Da (1 * 53000 + 1 * 68000, SDS-PAGE) [Verma 1977, Verma 1981]; 68000 Da (1 * 53000 + 1 * 68000, SDS-PAGE) [Verma 1977, Verma 1981]; 120000 Da [Verma 1977, Verma 1981]
Application in Hamster leukemia virus: synthesis (reverse transcriptase is commonly used to synthesize DNA complementary to a variety of RNA templates, synthesis of cDNA. Reverse transcriptase can utilize single-stranded DNA or RNA-DNA hybrid as template to synthesize double-stranded DNA. The reverse transcriptase, unlike the bacterial DNA polymerase, lacks the 3'-5' and 5'-3' exonuclease and can thus be efficiently used for end labeling or gap filling) [Verma 1981]

Protein in Reticuloendotheliosis virus: REV [Verma 1977]; studied in [Verma 1981]
Natural substrates and products in Reticuloendotheliosis virus: deoxynucleoside triphosphate + DNAn -> diphosphate + DNAn+1 (the enzyme appears to be required very early after infection to synthesize proviral DNA) [Verma 1977]; deoxynucleoside triphosphate + DNAn -> diphosphate + DNAn+1 (enzyme plays a central role during the life cycle of a retrovirus. Temperature-sensitive mutants with a lesion in the reverse transcriptase are unable to establish infections) [Verma 1981]
Substrates and products in Reticuloendotheliosis virus: deoxynucleoside triphosphate + DNAn -> diphosphate + DNAn+1 [Verma 1977]; deoxynucleoside triphosphate + DNAn -> diphosphate + DNAn+1 (the enzyme exhibits both synthetic and degradative activity, DNA polymerase and RNAse H) [Verma 1981]
Localisation in Reticuloendotheliosis virus: viral nucleocapsid [Verma 1977]
Subunits in Reticuloendotheliosis virus: monomer (x * 70000-84000) [Verma 1977]
Molecular weight in Reticuloendotheliosis virus: 70000-84000 Da [Verma 1981]
Application in Reticuloendotheliosis virus: synthesis (reverse transcriptase is commonly used to synthesize DNA complementary to a variety of RNA templates, synthesis of cDNA. Reverse transcriptase can utilize single-stranded DNA or RNA-DNA hybrid as template to synthesize double-stranded DNA. The reverse transcriptase, unlike the bacterial DNA polymerase, lacks the 3'-5' and 5'-3' exonuclease and can thus be efficiently used for end labeling or gap filling) [Verma 1981]

Protein in Neurospora crassa: studied in [Wang 1992]
Substrates and products in Neurospora crassa: deoxynucleoside triphosphate + DNAn -> diphosphate + DNAn+1 (the enzyme synthesizes full-length cDNA copies of in vitro transcripts beginning at the 3'-end and has a preference for transcripts having the 3'tRNA-like structure. The enzyme begins cDNA synthesis directly opposite the 3'-terminal nucleotide of the template RNA. The activity with poly(rC) alone is about 5% of that with poly(rC)*oligo(dG), efficient use of the substrate is dependent on the primer) [Wang 1992]
Metals and ions in Neurospora crassa: K+ (optimal activity with the 1.6 kb in vitro transcript corresponding to the 3' end of the plasmid RNA (pVXN15/NsiI, CCA transcript) at 300 mM KCl, optimal activity with poly(rC)-oligo(dG)12-18 at 200 mM) [Wang 1992]; Mg2+ (optimal activity with the 1.6 kb in vitro transcript corresponding to the 3' end of the plasmid RNA (pVXN15/NsiI, CCA transcript) at1 mM Mg2+, optimal activity with poly(rC)-oligo(dG)12-18 at 5-10 mM Mg2+) [Wang 1992]
Localisation in Neurospora crassa: mitochondrion [Wang 1992]; ribonucleoprotein complex [Wang 1992]
pH optimum in Neurospora crassa: 8-8.5 (optimal activity with the 1.6 kb in vitro transcript corresponding to the 3' end of the plasmid RNA (pVXN15/NsiI, CCA transcript) and with poly(rC)-oligo(dG)12-18) [Wang 1992]
Temperature optimum in Neurospora crassa: 20-30 °C (optimal activity with poly(rC)-oligo(dG)12-18) [Wang 1992]; 30-37 °C (optimal activity with the 1.6 kb in vitro transcript corresponding to the 3' end of the plasmid RNA (pVXN15/NsiI, CCA transcript)) [Wang 1992]
Purification in Neurospora crassa: partial [Wang 1992]

Protein in Duck hepatitis B virus: isolated from liver of ducks [Offensperger 1988]
Substrates and products in Duck hepatitis B virus: deoxynucleoside triphosphate + DNAn -> diphosphate + DNAn+1 [Offensperger 1988]
Metals and ions in Duck hepatitis B virus: Mg2+ (optimal activity at 10 mM Mg2+ or Mn2+) [Offensperger 1988]; Mn2+ (optimal activity at 10 mM Mg2+ or Mn2+) [Offensperger 1988]
Inhibitors (-) in Duck hepatitis B virus: ara-ATP [Offensperger 1988]; Chloroquin [Offensperger 1988]; Phosphonoformate [Offensperger 1988]; suramin [Offensperger 1988]
pH optimum in Duck hepatitis B virus: 8 [Offensperger 1988]
Temperature optimum in Duck hepatitis B virus: 42 °C [Offensperger 1988]

Protein in Mus musculus: studied in [Bayne 2008, Benetti 2008]
Substrates and products in Mus musculus: deoxynucleoside triphosphate + DNAn -> diphosphate + DNAn+1 [Bayne 2008, Benetti 2008]
Activators (+) in Mus musculus: estrogen (administration of estrogen for 3 weeks restores TERT gene expression and telomerase activity in estrogen-deficient mice, telomerase expression is reduced in the absence of estrogen) [Bayne 2008]
Inhibitors (-) in Mus musculus: targeted disruption of aromatase results in significant inhibition of telomerase activity [Bayne 2008]; decreased telomerase activity and normal expression of telomere-binding proteins in the absence of Dicer [Benetti 2008]
Source tissue in Mus musculus: adrenal gland [Bayne 2008]; embryonic stem cell [Benetti 2008]
Names used in Mus musculus: telomerase [Bayne 2008]; telomerase reverse transcriptase [Bayne 2008, Benetti 2008]; TERT [Bayne 2008, Benetti 2008]

Protein in Thermococcus gorgonarius: studied in [Jozwiakowski 2011]
Natural substrates and products in Thermococcus gorgonarius: deoxynucleoside triphosphate + DNAn -> diphosphate + DNAn+1 [Jozwiakowski 2011]
Function in Thermococcus gorgonarius: evolution (the enzyme belongs to the family B polymerases) [Jozwiakowski 2011]; malfunction (mutations in a loop in the fingers domain leads to a decrease accuracy of the arhcaeal enzyme) [Jozwiakowski 2011]; in family B polymerases, the fingers domain interacts with dNTPs and undergoes a catalytically essential conformational change that depends on correct pairing of the dNTP with its templating base [Jozwiakowski 2011]
Variants in Thermococcus gorgonarius: D215A (enzyme mutant devoid of 3'-5' exonuclease activity) [Jozwiakowski 2011]; Z derivatives have the fingers domain of Tgo-Pol replaced with that from Pol zeta, insertion of the Pol zeta finger domains into the Thermococcus gorgonarius Tgo-Pol resulting in the Z derivatives increase the enzyme activity. Z1 shows increased activity, which is further increased with Z2, created by fusion of Z1 with the processivity-increasing DNA binding protein Sso7d, overview [Jozwiakowski 2011]
Names used in Thermococcus gorgonarius: reverse transcriptase [Jozwiakowski 2011]; Tgo-Pol [Jozwiakowski 2011]

Protein in Human immunodeficiency virus type 1 BH10: gag-pol (P03366) [Himmel 2014, Bauman 2013]
Inhibitors (-) in Human immunodeficiency virus type 1 BH10: 4-[[4-(4-chlorophenyl)piperazin-1-yl]methyl]-7,8-dihydroxy-2H-chromen-2-one [Himmel 2014]; 6-([4-[(4-cyanophenyl)amino]-1,3,5-triazin-2-yl]amino)-5,7-dimethylnaphthalene-2-carbonitrile (i.e. F3284-8495, a specific inhibitor of reverse transcriptase RNase H, with low micromolar potency in vitro) [Himmel 2014]
IC50 in Human immunodeficiency virus type 1 BH10: 0.0004 mM for 4-[[4-(4-chlorophenyl)piperazin-1-yl]methyl]-7,8-dihydroxy-2H-chromen-2-one (RNase H activity, presence of 10 mM Mg2+, pH 8.0, temperature not specified in the publication) [Himmel 2014]; 0.0008 mM for 4-[[4-(4-chlorophenyl)piperazin-1-yl]methyl]-7,8-dihydroxy-2H-chromen-2-one (RNase H activity, presence of 1 mM Mg2+, pH 7.4, temperature not specified in the publication) [Himmel 2014]; 0.0011 mM for 6-([4-[(4-cyanophenyl)amino]-1,3,5-triazin-2-yl]amino)-5,7-dimethylnaphthalene-2-carbonitrile (RNase H activity, presence of 10 mM Mg2+, pH 8.0, temperature not specified in the publication) [Himmel 2014]; 0.0048 mM for 6-([4-[(4-cyanophenyl)amino]-1,3,5-triazin-2-yl]amino)-5,7-dimethylnaphthalene-2-carbonitrile (RNase H activity, presence of 1 mM Mg2+, pH 7.4, temperature not specified in the publication) [Himmel 2014]
Crystal structure in Human immunodeficiency virus type 1 BH10: crystal structure of inhibitor 6-([4-[(4-cyanophenyl)amino]-1,3,5-triazin-2-yl]amino)-5,7-dimethylnaphthalene-2-carbonitrile bound to the active site of an isolated RNase H domain of HIV-1 reverse transcriptase at a resolution limit of 1.71 A [Himmel 2014]; fragment screening by X-ray crystallography revealed seven new inbhibitor binding sites within HIV-1 reverse transcriptase, of which three sites, i.e. the Knuckles, the NNRTI Adjacent, and the Incoming Nucleotide Binding sites are inhibitory in an enzymatic assay [Bauman 2013]

Protein in Escherichia coli: studied in [Inouye 1993]
Substrates and products in Escherichia coli: deoxynucleoside triphosphate + DNAn -> diphosphate + DNAn+1 (the purified enzyme can synthesize DNA using RNA as a template and a synthetic oligodeoxynucleotide as a primer: cDNA can be synthesized using the Escherichi coli 5S RNA as template and a 15-base synthetic oligonucleotide complementary to the 3'-end of the 5S RNA as a primer. The enzyme can also produce a full-length cDNA using a 50-base synthetic DNA as a template and a synthetic oligonucleotide complementary to the 3'-end of the template as a primer) [Inouye 1993]
Subunits in Escherichia coli: x * 65000, SDS-PAGE [Inouye 1993]; x * 67227, calculation from nucleotide sequence [Inouye 1993]
Molecular weight in Escherichia coli: 65000 Da (x * 65000, SDS-PAGE) [Inouye 1993]; 67227 Da (x * 67227, calculation from nucleotide sequence) [Inouye 1993]
Purification in Escherichia coli: it is important to purify RT-Ec67 from an Escherichia coli strain defective in DNA polymerase I, because this enzyme can utilize an RNA template to synthesize DNA [Inouye 1993]

Protein in Avian sarcoma virus: B77 strain grown in duck embryo fibroblasts [Verma 1977]
Natural substrates and products in Avian sarcoma virus: deoxynucleoside triphosphate + DNAn -> diphosphate + DNAn+1 (the enzyme appears to be required very early after infection to synthesize proviral DNA) [Verma 1977]
Substrates and products in Avian sarcoma virus: deoxynucleoside triphosphate + DNAn -> diphosphate + DNAn+1 [Verma 1977]
Localisation in Avian sarcoma virus: viral nucleocapsid [Verma 1977]
Subunits in Avian sarcoma virus: x * 65000 + x * 95000, SDS-PAGE [Verma 1977]
Molecular weight in Avian sarcoma virus: 65000 Da (x * 65000 + x * 95000, SDS-PAGE) [Verma 1977]; 95000 Da (x * 65000 + x * 95000, SDS-PAGE) [Verma 1977]

Protein in Gallus gallus: studied in [Mizutani 1974]
Natural substrates and products in Gallus gallus: deoxynucleoside triphosphate + DNAn -> diphosphate + DNAn+1 (the enzyme might play a role in normal differentiation) [Mizutani 1974]
Substrates and products in Gallus gallus: deoxynucleoside triphosphate + DNAn -> diphosphate + DNAn+1 [Mizutani 1974]
Metals and ions in Gallus gallus: Mg2+ (optimal Mg2+ concentration is 15 mM) [Mizutani 1974]; Mn2+ (1 mM, 30% of the activity obtained with optimal concentrations of Mg2+) [Mizutani 1974]
Source tissue in Gallus gallus: embryo [Mizutani 1974]
pH optimum in Gallus gallus: 8 [Mizutani 1974]

Protein in [Bacillus] caldolyticus: EA1 [Shandilya 2004]; A2TD24 [Ng 2007]
Substrates and products in [Bacillus] caldolyticus: deoxynucleoside triphosphate + DNAn -> diphosphate + DNAn+1 (DNA polymerase shows significant reverse-transcriptase activity in presence of Mg2+) [Shandilya 2004]; deoxynucleoside triphosphate + DNAn -> diphosphate + DNAn+1 (poly(rC)*p(dG)(12-18)) [Ng 2007]
Metals and ions in [Bacillus] caldolyticus: Mg2+ (DNA polymerase shows significant reverse-transcriptase activity in presence of Mg2+) [Shandilya 2004]
Cloning in [Bacillus] caldolyticus: expression in Escherichia coli. The recombinant protein proves to be insoluble and is unable to be recovered from the insoluble fraction of lysates of Escherichia coli. The reverse transcriptase is successfully expressed in a baculovirus vector although yields remained low [Ng 2007]
Purification in [Bacillus] caldolyticus: recombinant [Ng 2007]

Protein in Human T-cell lymphotropic virus/lymphadenopathy-associated virus: studied in [Hansen 1987]
Substrates and products in Human T-cell lymphotropic virus/lymphadenopathy-associated virus: deoxynucleoside triphosphate + DNAn -> diphosphate + DNAn+1 [Hansen 1987]
Subunits in Human T-cell lymphotropic virus/lymphadenopathy-associated virus: two polypeptides of 66000 Da and 41000 Da are detectable in polymerase-expressing bacterial lysates. The 51000 Da protein appears to originate from the 66000 Da molecule [Hansen 1987]
Stability in Human T-cell lymphotropic virus/lymphadenopathy-associated virus: stable against freezing, thawing, overnight dialysis and high dilutions [Hansen 1987]
Storage in Human T-cell lymphotropic virus/lymphadenopathy-associated virus: -20°C, 50% glycerol, stable [Hansen 1987]
Cloning in Human T-cell lymphotropic virus/lymphadenopathy-associated virus: expression in Escherichia coli [Hansen 1987]

References:
[Inouye 1993] Inouye, S.; Inouye, M. Bacterial reverse transcriptase (1993), Cold Spring Harbor Monogr. Ser., 23, 391-410.
[Verma 1977] Verma, I.M. The reverse transcriptase (1977), Biochim. Biophys. Acta, 473, 1-38.
[Mizutani 1974] Mizutani, S.; Kang, C.Y.; Temin, H.M. Endogenous RNA-directed DNA polymerase activity in virions of RNA tumor viruses and in a fraction from normal chicken cells (1974), Methods Enzymol., 29E, 119-124.
[Wang 1992] Wang, H.; Kennell, J.C.; Kuiper, M.T.R.; Sabourin, J.R.; Saldanha, R.; Lambowitz, A.M. The Mauriceville plasmid of Neurospora crassa: characterization of a novel reverse transcriptase that begins cDNA synthesis at the 3 end of template RNA (1992), Mol. Cell. Biol., 12, 5131-5144.
[Offensperger 1988] Offensperger, W.B.; Walter, E.; Offensperger, S.; Zeschnigk, C.; Blum, H.E.; Gerok, W. Duck hepatitis B virus: DNA polymerase and reverse transcriptase activities of replicative complexes isolated from liver and their inhibition in vitro (1988), Virology, 164, 48-54.
[Hansen 1987] Hansen, J.; Schulze, T.; Moelling, K. RNase H activity associated with bacterially expressed reverse transcriptase of human T-cell lymphotropic virus III/lymphadenopathy-associated virus (1987), J. Biol. Chem., 262, 12393-12396.
[Verma 1981] Verma, I.M. Reverse transcriptase (1981), The Enzymes, 3rd Ed. (Boyer, P. D. , ed. ), 14, 87-103.
[Vellore 2004] Vellore, J.; Moretz, S.E.; Lampson, B.C. A group II intron-type open reading frame from the thermophile Bacillus (Geobacillus) stearothermophilus encodes a heat-stable reverse transcriptase (2004), Appl. Environ. Microbiol., 70, 7140-7147.
[Wilhelm 2005] Wilhelm, F.X.; Wilhelm, M.; Gabriel, A. Reverse transcriptase and integrase of the Saccharomyces cerevisiae Ty1 element (2005), Cytogenet. Genome Res., 110, 269-287.
[Shandilya 2004] Shandilya, H.; Griffiths, K.; Flynn, E.K.; Astatke, M.; Shih, P.J.; Lee, J.E.; Gerard, G.F.; Gibbs, M.D.; Bergquist, P.L. Thermophilic bacterial DNA polymerases with reverse-transcriptase activity (2004), Extremophiles, 8, 243-251.
[Pandey 2004] Pandey, M.; Patel, S.; Gabriel, A. Insights into the role of an active site aspartate in Ty1 reverse transcriptase polymerization (2004), J. Biol. Chem., 279, 47840-47848.
[Bibillo 2005] Bibillo, A.; Lener, D.; Tewari, A.; Le Grice, S.F. Interaction of the Ty3 reverse transcriptase thumb subdomain with template-primer (2005), J. Biol. Chem., 280, 30282-30290.
[Ng 2007] Ng, B.; Nayak, S.; Gibbs, M.D.; Lee, J.; Bergquist, P.L. Reverse transcriptases: intron-encoded proteins found in thermophilic bacteria (2007), Gene, 393, 137-144.
[Gipson 2007] Gipson, C.L.; Xin, Z.T.; Danzy, S.C.; Parslow, T.G.; Ly, H. Functional characterization of yeast telomerase RNA dimerization (2007), J. Biol. Chem., 282, 18857-18863.
[Auriche 2008] Auriche, C.; Di Domenico, E.G.; Ascenzioni, F. Budding yeast with human telomeres: a puzzling structure (2008), Biochimie, 90, 108-115.
[Bayne 2008] Bayne, S.; Jones, M.E.; Li, H.; Pinto, A.R.; Simpson, E.R.; Liu, J.P. Estrogen deficiency leads to telomerase inhibition, telomere shortening and reduced cell proliferation in the adrenal gland of mice (2008), Cell Res., 18, 1141-110.
[Bochner 2008] Bochner, R.; Duvshani, A.; Adir, N.; Hizi, A. Mutagenesis of Gln294 of the reverse transcriptase of human immunodeficiency virus type-2 and its effects on the ribonuclease H activity (2008), FEBS Lett., 582, 2799-2805.
[Benetti 2008] Benetti, R.; Gonzalo, S.; Jaco, I.; Munoz, P.; Gonzalez, S.; Schoeftner, S.; Murchison, E.; Andl, T.; Chen, T.; Klatt, P.; Li, E.; Serrano, M.; Millar, S.; Hannon, G.; Blasco, M.A. A mammalian microRNA cluster controls DNA methylation and telomere recombination via Rbl2-dependent regulation of DNA methyltransferases (2008), Nat. Struct. Mol. Biol., 15, 268-279.
[Al-Jabri 2008] Al-Jabri, A.A.; Lambkin, R.; Oxford, J.S. Lack of evidence for complete resistance of peripheral blood mononuclear cells to HIV-1 and HIV-2 infection (2008), Viral Immunol., 21, 83-90.
[Jozwiakowski 2011] Jozwiakowski, S.; Connolly, B. A modified family-B archaeal DNA polymerase with reverse transcriptase activity (2011), ChemBioChem, 12, 35-37.
[Hartl 2010] Hartl, M.J.; Mayr, F.; Rethwilm, A.; Woehrl, B.M. Biophysical and enzymatic properties of the simian and prototype foamy virus reverse transcriptases (2010), Retrovirology, 7, 5-15.
[Himmel 2014] Himmel, D.M.; Myshakina, N.S.; Ilina, T.; Van Ry, A.; Ho, W.C.; Parniak, M.A.; Arnold, E. Structure of a dihydroxycoumarin active-site inhibitor in complex with the RNase H domain of HIV-1 reverse transcriptase and structure-activity analysis of inhibitor analogs (2014), J. Mol. Biol., 426, 2617-2631.
[Akiyama 2013] Akiyama, B.M.; Gomez, A.; Stone, M.D. A conserved motif in Tetrahymena thermophila telomerase reverse transcriptase is proximal to the RNA template and is essential for boundary definition (2013), J. Biol. Chem., 288, 22141-22149.
[Lenzi 2015] Lenzi, G.M.; Domaoal, R.A.; Kim, D.H.; Schinazi, R.F.; Kim, B. Mechanistic and kinetic differences between reverse transcriptases of Vpx coding and non-coding lentiviruses (2015), J. Biol. Chem., 290, 30078-30086.
[Bauman 2013] Bauman, J.D.; Patel, D.; Dharia, C.; Fromer, M.W.; Ahmed, S.; Frenkel, Y.; Vijayan, R.S.; Eck, J.T.; Ho, W.C.; Das, K.; Shatkin, A.J.; Arnold, E. Detecting allosteric sites of HIV-1 reverse transcriptase by X-ray crystallographic fragment screening (2013), J. Med. Chem., 56, 2738-2746.
[Jackson 2019] Jackson, L.N.; Chim, N.; Shi, C.; Chaput, J.C. Crystal structures of a natural DNA polymerase that functions as an XNA reverse transcriptase (2019), Nucleic Acids Res., 47, 6973-6983 .